RPL12 (ribosomal protein L12)
Signalling relations curated in SPIKE. Organism: Homo sapiens.

Member of: Ribosomal proteins (family); 60S ribosomal complex (complex)
Interacts with: CBX1 (IP) [PMID 16169070]; TUBA4A (Y2H) [PMID 17145710]; GRB2 (Y2H) [PMID 17145710]; PA2G4 (Y2H) [PMID 17145710]